Relations of Homo sapiens DICER1 in Comparative Toxicogenomics Database, through Pathway Commons
Pathway Commons computed the links between genes from records about chemicals. Many just mean that two genes share a chemical or a treatment in the cited papers.

DICER1 changes the state of CASP3 [PMID 25940438]; CASP9 [PMID 25940438]; MIR200A [PMID 25351418]; MIR200B [PMID 25351418]; MIR429 [PMID 25351418]; MIR630 [PMID 21274007]; PARP1 [PMID 25940438]; TRA-CGC3-1 [PMID 30442959].
DICER1 controls expression of CDH1 [PMID 25351418]; ZEB1 [PMID 25351418].
DICER1 has its expression controlled by EZH2 [PMID 25351418]; PPARA [PMID 19710929]; TP63 [PMID 20962848].
DICER1 has its state changed by AQP7 [PMID 11972053, 32406909]; AQP9 [PMID 11972053, 19341753, 32406909]; AS3MT [PMID 28537708, 32406909]; CTSL [PMID 23968587, 32406909]; GSTO1 [PMID 16930657, 32406909]; OGA; PNP [PMID 12928150, 19248796, 32406909]; SLC31A1 [PMID 21274007, 25594011]; SLCO1B1 [PMID 16479312, 32406909].
DICER1 is affected by 17beta-estradiol [PMID 20106945, 21632981, 23019147]; 2,2',4,4'-Tetrabromodiphenyl ether [PMID 31675489]; 2,4,6-tribromophenol [PMID 31675489]; 2,4-dibromophenyl 2,4,6-tribromophenyl ether [PMID 31675489]; 5-chloro-7-iodoquinolin-8-ol [PMID 22415087]; 5-fluorouracil [PMID 16510598]; Arsenic [PMID 25304211]; CGP 52608 [PMID 28238834]; FR900359 [PMID 37730182]; GSK343 [PMID 25351418]; Monobutylphthalate [PMID 35861251]; N,N,N',N'-tetrakis(2-pyridylmethyl)ethylenediamine [PMID 12756304]; Resveratrol [PMID 23557933]; Selenium [PMID 19244175]; Vitamin E [PMID 19244175]; aflatoxin B1 [PMID 27153756]; amphotericin B [PMID 28534445]; aristolochic acid A [PMID 33212167]; arsenite(3-) [PMID 32406909]; benzo[a]pyrene [PMID 20106945, 21632981]; benzo[a]pyrene diol epoxide I [PMID 19150397, 20018196]; bisphenol A [PMID 31266599, 31675489]; butanal [PMID 26079696]; caffeine [PMID 35688186]; cisplatin [PMID 21274007, 27594783].
DICER1 is affected by cobalt dichloride [PMID 25351418]; copper(II) sulfate [PMID 19549813]; coumestrol [PMID 19167446]; cyclosporin A [PMID 21632981]; desferrioxamine B [PMID 25351418]; dexamethasone [PMID 32234517]; dioxygen [PMID 25351418]; doxorubicin [PMID 29803840]; enzyme inhibitor [PMID 23301498]; ethyl methanesulfonate [PMID 23649840]; formaldehyde [PMID 23649840]; ivermectin [PMID 32959892]; methyl methanesulfonate [PMID 23649840]; mono(2-ethylhexyl) phthalate [PMID 35861251]; monobenzyl phthalate [PMID 35861251]; monoethyl phthalate [PMID 35861251]; nickel dichloride [PMID 17312168]; paracetamol [PMID 21420995, 33387578]; perfluorooctane-1-sulfonic acid [PMID 27153767]; pirinixic acid [PMID 19710929]; raloxifene hydrochloride [PMID 16497877]; ribonucleotide; sodium arsenite [PMID 24431212, 30528433]; sunitinib [PMID 31533062]; urethane [PMID 28818685].
DICER1 is affected by valproic acid [PMID 17292431, 23179753, 25979313, 27188386, 29154799]; zinc dichloride [PMID 22415087]; zinc sulfate [PMID 12756304].
DICER1 is in a complex with EZH2; G3BP1; KDM6A; KDM6B; RORA; TP63.